MIBiG BGC0001781: sphaericin

Organism: Planomonospora sphaerica (NCBI taxon 161355)
Biosynthetic class: ribosomal, RiPP
Locus: BDCX01000012.1, positions 158350-161251
Annotation: completeness unknown, quality questionable.

Compounds
- sphaericin

Genes, in cluster order
- sphA (PS9374_04799, GAT69128.1): putative lasso peptide precursor
- sphC (PS9374_04800, GAT69129.2): putative lasso peptide modification enzyme. predicted role: biosynthetic; domains Asn_synthase
- sphB1 (PS9374_04801, GAT69130.1): putative lasso peptide modification enzyme. predicted role: biosynthetic, additional; domains Stand_Alone_Lasso_RRE, PF05402
- sphB2 (PS9374_04802, GAT69131.1): putative lasso peptide modification enzyme. predicted role: biosynthetic; domains PF13471

References: doi:10.1002/ejoc.201601334